Putative model of the functions of HSPGs in CRC cells
Heparan Sulfate Proteoglycans in Human Colorectal Cancer. Carolina Meloni Vicente, et al. Anal Cell Pathol (Amst). 2018;2018:8389595. PMC6031075, Figure 1

Putative model of the functions of HSPGs in CRC cells. The cell surface HSPG syndecan-2 (Syn-2) is upregulated and promotes cancer cell adhesion, proliferation, migration, and metastasis. Syndecan-1 and syndecan-4 (Syn-1; Syn-4), generally antitumor molecules, are reduced in colon carcinoma cells. The cell surface HSPG glypican-1 (Gly-1) is increased in CRC and is involved in tumor progression. The augmentation of matrix HSPG perlecan favors angiogenesis and tumor growth. The SULF enzymes are upregulated, and the edition of HS chains promotes proliferation and invasion of CRC cells. In addition, SULFs release growth factors that were bound to HS, stimulating the Wnt signaling pathway and the activation of β-catenin.

Text mining of the figure suggests these Homo sapiens genes: CTNNB1, SYN2, GPI
